RPS17B (SGD:S000002855)
Organism: Saccharomyces cerevisiae S288C
Type: Gene Ontology causal activity model

Annotated activities:
- RPS17B acts in cytoplasmic translation [PMID 9559554]
- RPS17B has structural constituent of ribosome [PMID 9559554]
Other statements:
- RPS17B (part of cytosolic small ribosomal subunit) [PMID 9559554]